A KEGG ortholog group

Functional classification
  KEGG Orthology (KO) > Not Included in Pathway or Brite > Unclassified: metabolism > Enzymes with EC numbers
  Enzymes > 3. Hydrolases > 3.5  Acting on carbon-nitrogen bonds, other than peptide bonds > 3.5.1  In linear amides > 3.5.1.104  this ortholog

The ortholog described above: peptidoglycan-N-acetylglucosamine deacetylase
KEGG ortholog K22278
Symbol: pgdA
EC: 3.5.1.104

Genes in model organisms
  Bacillus subtilis subsp. subtilis 168: yjeA

Cross-references
  COG: COG0726

References
  Psylinakis E et al. Peptidoglycan N-acetylglucosamine deacetylases from Bacillus cereus, highly conserved proteins in Bacillus anthracis. J Biol Chem 280:30856-63 (2005) doi:10.1074/jbc.M407426200
